NAT10: innate immunity interactions
Curated in InnateDB. Organism: Homo sapiens.

EED interacts with NAT10 (physical association). anti bait coimmunoprecipitation, epithelial cell, prostate gland, PMID 24457600; affinity chromatography technology, PMID 24457600
RNF2 interacts with NAT10 (physical association). anti bait coimmunoprecipitation, epithelial cell, prostate gland, PMID 24457600; affinity chromatography technology, PMID 24457600
SUZ12 interacts with NAT10 (physical association). anti bait coimmunoprecipitation, epithelial cell, prostate gland, PMID 24457600; affinity chromatography technology, PMID 24457600